N'-(3,4-dihydroxybenzylidene)-3-hydroxy-2-naphthahydrazide
Strongylocentrotus purpuratus, Comparative Toxicogenomics Database, MeSH C511794

N'-(3,4-dihydroxybenzylidene)-3-hydroxy-2-naphthahydrazide affects the localization of:
- NODAL (PMID 21337468)
